Enzyme class EC 1.6.-.-: Oxidoreductases > Acting on NADH or NADPH

Members:

- EC 1.6.1.-: With NAD(+) or NADP(+) as acceptor
- EC 1.6.2.-: With a heme protein as acceptor
- EC 1.6.3.-: With oxygen as acceptor
- EC 1.6.4.-: With a disulfide as acceptor
- EC 1.6.5.-: With a quinone or similar compound as acceptor
- EC 1.6.6.-: With a nitrogenous group as acceptor
- EC 1.6.7.-: With a iron-sulfur protein as acceptor
- EC 1.6.8.-: With a flavin as acceptor
- EC 1.6.99.-: With other acceptors
